Vmn1r35 (MGI:MGI:2159444)
GO-CAM causal activity model. Organism: Mus musculus.

Annotated activities:
- Vmn1r35 acts causally upstream of or within response to pheromone [PMID 11802169]
- Vmn1r35 has pheromone binding [PMID 11802169]
- Vmn1r35 has pheromone receptor activity [PMID 11802169]
Other statements:
- Vmn1r35 (located in plasma membrane) [PMID 11802169]